PSMA7: innate immunity interactions
Curated in InnateDB. Organism: Homo sapiens.

ISG15 interacts with PSMA7 (physical association). affinity chromatography technology, PMID 16009940; unspecified method, epithelial cell, cervical cancer cell line, PMID 16009940
MAVS interacts with PSMA7 (physical association). anti bait coimmunoprecipitation, embryonic kidney cell line, PMID 19734229; affinity chromatography technology, PMID 19734229